Pathway figure: Diagrammatic illustrations of CCN1 signaling involved pancreatic cancer progression via CCN1-Notch1-SHh axes
Paper: Human pancreatic cancer progression: an anarchy among CCN-siblings. Sushanta K. Banerjee, et al. J Cell Commun Signal. 2016 Sep;10(3):207-216. PMC5055500, F2
Text mining of the figure suggests these Homo sapiens genes: CCN1, CCNI, SMO, GLI1, SHH, PTCH1

Caption: Diagrammatic illustrations of CCN1 signaling involved pancreatic cancer progression via CCN1-Notch1-SHh axes. Our studies postulated that CCN1-mediated pancreatic carcinogenesis is regulated via integrin-αvβ3-Notch-1-SHh signaling pathway in autocrine-paracrine manner. Firstly, Jagged1 is activated by CCN1 which in turn releases an intracellular domain of Notch (ICD) from the membrane into the cytoplasm. CCN1 inhibits the proteasomal degradation process to keep Notch-1(ICD) stable and active in pancreatic cancer cells. CCN1 recruits active ICD into the nucleus to regulate transcriptional complex (TC) for the induction of SHh. SHh binds with its receptor 12-span-transmembrane protein Patched (Ptch1) and relieves another 7-span-transmembrane protein receptor, Smoothened (Smo) inhibition, which in turn induces the signal transduction pathway by activating the nuclear translocation of transcription factor Gli1 protein. Finally, the SHh-Ptch1-Smo-Gli1 signaling pathway promotes pancreatic cancer growth and progression, cell motility, EMT/Stemness and cell proliferation.
